Thyroid peroxidase (gene TPO, UniProt P07202, HMDBP00276, locus 2p25); also called TPO

Organism: Homo sapiens
EC: 1.11.1.8
Location: Isoform 3:Cell surface
General function: Involved in calcium ion binding
Specific function: Iodination and coupling of the hormonogenic tyrosines in thyroglobulin to yield the thyroid hormones T(3) and T(4).
Domains: An_peroxidase (PF03098), EGF_CA (PF07645)

Reactions:
[Thyroglobulin]-L-tyrosine + I(-) + Hydrogen peroxide = [thyroglobulin]-3-iodo-L-tyrosine + Water (experimental data)
[Thyroglobulin]-3-iodo-L-tyrosine + I(-) + Hydrogen peroxide = [thyroglobulin]-3,5-diiodo-L-tyrosine + Water (experimental data)
[thyroglobulin]-3,5-diiodo-L-tyrosine + Hydrogen peroxide = [thyroglobulin]-L-thyroxine + [thyroglobulin]-aminoacrylate + Water (experimental data)
[Thyroglobulin]-3-iodo-L-tyrosine + [thyroglobulin]-3,5-diiodo-L-tyrosine + Hydrogen peroxide = [thyroglobulin]-3,5,3'-triiodo-L-thyronine + [thyroglobulin]-aminoacrylate + Water (experimental data)
reaction R03208 (experimental data)
reaction R03539 (experimental data)
reaction R03953 (experimental data)
reaction R03973 (experimental data)

Pathways:
Autoimmune thyroid disease (map05320); Cytokine-cytokine receptor interaction (map04060); Hematopoietic cell lineage (map04640); JAK-STAT signaling pathway (map04630); thyroid hormone biosynthesis; Thyroid hormone synthesis (SMP00716); Tyrosine metabolism (map00350)

Associated metabolites:
3,5-Diiodo-L-tyrosine; Iodotyrosine; L-Tyrosine; Liothyronine; Thyroxine; Calcium; Heme; Fe2+; Iodine; Water; Hydrogen peroxide; 2-Aminoacrylic acid; Iodide; Hypothiocyanite; Carbimazole (PMID 11752352, 17042691, 6706930, 1278093, 7952157, 7528484, 476986, 18055877); Dextrothyroxine (PMID 16617153); Propylthiouracil (PMID 10365684, 11241400, 12755690, 17379648, 2656250, 11752352); Methimazole (PMID 10365684, 11241400, 12755690, 1320313, 1663395, 11752352); I(-); Hydrogen Ion

Gene Ontology:
Biological process: cellular nitrogen compound metabolic process; hydrogen peroxide catabolic process; hormone biosynthetic process; thyroid hormone generation; embryonic hemopoiesis
Cellular component: mitochondrion; integral to plasma membrane; cell surface
Function: ion binding; cation binding; metal ion binding; binding; transition metal ion binding; calcium ion binding; iron ion binding; antioxidant activity; heme binding; peroxidase activity
Molecular function: calcium ion binding; heme binding; peroxidase activity; iodide peroxidase activity
Process: metabolic process; oxidation reduction; response to stimulus; response to stress; response to oxidative stress

References:
PMID 3475693, PMID 3453124, PMID 2548579, PMID 2308857, PMID 12454013, PMID 3654979, PMID 2383265, PMID 15561711, PMID 7550241, PMID 9024270, PMID 10468986, PMID 10084596, PMID 9924196, PMID 11061528, PMID 11415848, PMID 11916616, PMID 12213873, PMID 11874711, PMID 12490071, PMID 12864797, PMID 12938097, PMID 12843174, PMID 16284446, PMID 16684826